Pathway: L-methionine biosynthesis via salvage pathway
Organism: Natranaerobius thermophilus (strain ATCC BAA-1301 / DSM 18059 / JW/NM-WN-LF)

Class: Amino-acid biosynthesis

Sub-pathway: L-methionine from S-methyl-5-thio-alpha-D-ribose 1-phosphate
Step 1 of 6: Methylthioribose-1-phosphate isomerase, gene mtnA (Nther_0419), UniProt B2A5S2, EC 5.3.1.23
  5-(methylsulfanyl)-alpha-D-ribose 1-phosphate = 5-(methylsulfanyl)-D-ribulose 1-phosphate [RHEA:19989]
  Function: Catalyzes the interconversion of methylthioribose-1-phosphate (MTR-1-P) into methylthioribulose-1-phosphate (MTRu-1-P).
  Evidence for the pathway: by sequence model
